MNXR203423: reaction in the MetaNetX namespace

Reaction: 16-methylheptadecan-1-ol (MNXM1370365) + 2 NADP(+) (MNXM5) + CoA (MNXM727276) = 2 H(+) (MNXM1) + 2 NADPH (MNXM738702) + 16-methylheptadecanoyl-CoA (MNXM794483)
Mass and charge balanced.
Compounds:
- 16-methylheptadecan-1-ol (MNXM1370365; chebi:84911), C18H38O, charge 0, SMILES CC(C)CCCCCCCCCCCCCCCO
- NADP(+) (MNXM5; chebi:58349), C21H25N7O17P3, charge -3, SMILES NC(=O)C1=CC=C[N+]([C@@H]2O[C@H](COP(=O)([O-])OP(=O)([O-])OC[C@H]3O[C@@H](N4C=NC5=C4N=CN=C5N)[C@H](OP(=O)([O-])[O-])[C@@H]3O)[C@@H](O)[C@H]2O)=C1
- CoA (MNXM727276; chebi:57287), C21H32N7O16P3S, charge -4, SMILES CC(C)(COP(=O)([O-])OP(=O)([O-])OC[C@H]1O[C@@H](N2C=NC3=C2N=CN=C3N)[C@H](O)[C@@H]1OP(=O)([O-])[O-])[C@@H](O)C(=O)NCCC(=O)NCCS
- H(+) (MNXM1; mnx:PROTON), H, charge 1, SMILES [H+]
- NADPH (MNXM738702; chebi:57783), C21H26N7O17P3, charge -4, SMILES NC(=O)C1=CN([C@@H]2O[C@H](COP(=O)([O-])OP(=O)([O-])OC[C@H]3O[C@@H](N4C=NC5=C4N=CN=C5N)[C@H](OP(=O)([O-])[O-])[C@@H]3O)[C@@H](O)[C@H]2O)C=CC1
- 16-methylheptadecanoyl-CoA (MNXM794483; chebi:231998), C39H66N7O17P3S, charge -4, SMILES CC(C)CCCCCCCCCCCCCCC(=O)SCCNC(=O)CCNC(=O)[C@H](O)C(C)(C)COP(=O)([O-])OP(=O)([O-])OC[C@H]1O[C@@H](N2C=NC3=C2N=CN=C3N)[C@H](O)[C@@H]1OP(=O)([O-])[O-]

The same reaction in each source database:
- Rhea 81763: 16-methylheptadecanoyl-CoA + 2 NADPH + 2 H(+) = 16-methylheptadecan-1-ol + 2 NADP(+) + CoA
